Drug group: Azlocillin
KEGG drug group DG00524

Class:
Antibacterial
DG01710  beta-Lactam antibiotic
DG01713  Penicillin skeleton group
DG01480  Penicillin
DG01780  Extended spectrum penicillin

Members:
D02339  Azlocillin (USAN/INN)
D03039  Azlocillin sodium

Comment:
ATC code: J01CA09
